MNXR180181: TR_met741_c_m

Reaction: D-sedoheptulose 7-phosphate [side 1] = D-sedoheptulose 7-phosphate [side 2]
Mass and charge balanced. Transport between compartments.
Compounds:
- D-sedoheptulose 7-phosphate (MNXM733314; chebi:57483), C7H13O10P, charge -2, SMILES O=C(CO)[C@@H](O)[C@H](O)[C@H](O)[C@H](O)COP(=O)([O-])[O-]

The same reaction in each source database:
- ModelSEED rxn32530 (TR_met741_c_m): Sedoheptulose7-phosphate [inside] = Sedoheptulose7-phosphate [outside]
